a 2-acylglycerol + a 1,2-diacyl-sn-glycero-3-phosphoethanolamine = a 1-acyl-sn-glycero-3-phosphoethanolamine + a 1,2-diacyl-sn-glycerol
Rhea reaction RHEA:32855

Left side:
- a 2-acylglycerol [2-monoglyceride]: CHEBI:17389; formula C4H7O4R, charge 0; SMILES [1*]C(=O)OC(CO)CO
- a 1,2-diacyl-sn-glycero-3-phosphoethanolamine [1,2-diacyl-sn-glycero-3-phosphoethanolamine zwitterion]: CHEBI:64612; formula C7H12NO8PR2, charge 0; SMILES [1*]C(=O)OC[C@H](COP(=O)([O-])OCC[NH3+])OC([2*])=O
Right side:
- a 1-acyl-sn-glycero-3-phosphoethanolamine [1-acyl-sn-glycero-3-phosphoethanolamine zwitterion]: CHEBI:64381; formula C6H13NO7PR, charge 0; SMILES [1*]C(=O)OC[C@@H](O)COP(=O)([O-])OCC[NH3+]
- a 1,2-diacyl-sn-glycerol [1,2-diacyl-sn-glycerol]: CHEBI:17815; formula C5H6O5R2, charge 0; SMILES [1*]C(=O)OC[C@H](CO)OC([2*])=O
Reaction SMILES (left to right): [1*]C(=O)OC(CO)CO.[1*]C(=O)OC[C@H](COP(=O)([O-])OCC[NH3+])OC([2*])=O>>[1*]C(=O)OC[C@@H](O)COP(=O)([O-])OCC[NH3+].[1*]C(=O)OC[C@H](CO)OC([2*])=O
Status: approved, chemically balanced.

Literature: PMID:18037386
